Organism: Homo sapiens

Receptors in cell-cell communication lists:
TYRO3 (Tyrosine-protein kinase receptor TYRO3): listed by CellChatDB v2; TULP signalling; secreted signaling; PMID 30501104

Ligand: TULP2
Protein name: Tubby-related protein 2